Relations between molecules in a Homo sapiens pathway from PathBank.
The pairs below are inferred automatically from reactions and complexes. Any citations are for those, not for the pair itself.

ACAT1 catalyses a step that precedes the step catalysed by ACAT2 [PMID 5725512, 15733928, 17371050]; HMGCS2 [PMID 676035, 3709573, 5725512, 7893153, 11479731, 17371050].
ACAT2 catalyses a step that precedes the step catalysed by ACAT1 [PMID 5725512, 15733928, 17371050]; HMGCS2 [PMID 1358203, 7893153, 15733928].
CYP51A1 catalyses a step that precedes the step catalysed by TM7SF2 [PMID 2007571, 3771545, 8619637, 11969204, 12618959, 16784888 and 1 more].
DHCR24 catalyses a step that precedes the step catalysed by CYP51A1, MSMO1; EBP [PMID 10391218, 10391219, 11519011, 14404284, 17984220, 19520779 and 2 more]; SC5D [PMID 3037232, 10344195, 10786622, 11519011, 12189593, 17984220 and 2 more].
EBP catalyses a step that precedes the step catalysed by DHCR24 [PMID 3037232, 9894009, 10391219, 11519011, 12133002, 17984220 and 2 more]; SC5D [PMID 2422166, 3997841, 9291139, 9894009, 10344195, 10391218 and 8 more].
FDFT1 catalyses a step that precedes the step catalysed by SQLE [PMID 7864626, 10666321, 10896663].
FDPS catalyses a step that precedes the step catalysed by GGPS1 [PMID 7295734, 9741684, 10026212, 16684881, 16698791, 33246356].
GGPS1 catalyses a step that precedes the step catalysed by FDPS [PMID 7295734, 9741684, 10026212, 16684881, 16698791, 33246356].
HMGCS2 catalyses a step that precedes the step catalysed by ACAT1 [PMID 676035, 3709573, 5725512, 7893153, 11479731, 17371050]; ACAT2 [PMID 1358203, 7893153, 15733928].
LSS catalyses a step that precedes the step catalysed by CYP51A1 [PMID 2007571, 3771545, 5918048, 8593458, 8619637, 11969204 and 2 more]; DHCR24 [PMID 1577721, 3356951, 3746668, 5918048, 8593458, 14404284 and 3 more].
MSMO1 catalyses a step that precedes the step catalysed by NSDHL [PMID 240818, 4401584, 7228857, 8663358, 10710235, 12829805 and 1 more].
MVD catalyses a step that precedes the step catalysed by FDPS [PMID 7295734, 8188698, 8626466, 9741684, 10026212, 16684881 and 2 more]; GGPS1 [PMID 6833883, 8626466, 9741684, 10026212, 16684881, 16698791 and 6 more].
NSDHL catalyses a step that precedes the step catalysed by HSD17B7 [PMID 4401584, 10710235, 11969204, 12829805, 14506130].
SC5D catalyses a step that precedes the step catalysed by DHCR24, EBP.
SQLE catalyses a step that precedes the step catalysed by LSS [PMID 5918048, 8593458, 10666321, 14766201].
TM7SF2 catalyses a step that precedes the step catalysed by DHCR24; MSMO1 [PMID 16784888].
4a-Carboxy-4b-methyl-5a-cholesta-8,24-dien-3b-ol is consumed under control of NSDHL.
Coenzyme A is consumed under control of ACAT1, ACAT2.
Each of acetoacetyl-CoA, acetyl-CoA is consumed under control of ACAT1, ACAT2, HMGCS2.
water is consumed under control of HMGCS2.
squalene is consumed under control of SQLE [PMID 10666321].
(S)-2,3-epoxysqualene is consumed under control of LSS [PMID 5918048, 8593458, 14766201, 17925399, 17925400, 18830876 and 1 more].
(3S)-3-hydroxy-3-methylglutaryl-CoA is consumed under control of HMGCR [PMID 2991281, 6833883, 17015489, 18216769].
hexadecanoic acid is consumed under control of LIPA, SOAT1.
(R)-5-diphosphomevalonic acid is consumed under control of MVD [PMID 6833883, 8188698, 8626466, 17015489, 18216769].
prenyl diphosphate is consumed under control of FDPS, GGPS1 [PMID 9741684, 10026212, 16684881, 33246356]; IDI1.
cholesterol is consumed under control of DHCR24, LIPA; SOAT1 [PMID 8049197, 8407899, 9020103, 9756920, 9857049, 10438503 and 4 more].
5alpha-cholesta-7,24-dien-3beta-ol is consumed under control of DHCR24 [PMID 3037232, 11519011, 17984220, 19520779, 19520780].
lanosterol is consumed under control of CYP51A1 [PMID 2007571, 3771545, 8619637, 11969204, 18694951, 20149798]; DHCR24 [PMID 1577721, 3356951, 3746668, 14404284, 23050906, 24095826].
isopentenyl diphosphate is consumed under control of FDPS, GGPS1, IDI1.
5alpha-cholest-7-en-3beta-ol is consumed under control of DHCR24; EBP [PMID 11111101]; SC5D [PMID 10344195, 10786622, 12189593, 12812989, 14404284, 26114596].
geranyl diphosphate is consumed under control of FDPS, GGPS1 [PMID 9741684, 10026212, 16684881].
2-trans,6-trans-farnesyl diphosphate is consumed under control of FDFT1.
(R)-5-phosphomevalonic acid is consumed under control of PMVK.
desmosterol is consumed under control of DHCR24 [PMID 6833883, 11519011, 17015489, 17984220, 18216769, 19520779 and 2 more].
cholesta-5,7-dien-3beta-ol is consumed under control of DHCR24, EBP, SC5D.
4,4-dimethyl-5alpha-cholesta-8,14,24-trien-3beta-ol is consumed under control of TM7SF2 [PMID 12618959, 16784888].
zymosterol is consumed under control of DHCR24 [PMID 11519011, 14404284, 17984220, 19520779, 19520780, 26114596]; EBP [PMID 2422166, 9894009, 10391218, 10391219, 12133002].
14-demethyllanosterol is consumed under control of DHCR24, MSMO1.
mevalonic acid is consumed under control of MVK [PMID 9392419].
Each of 7-dehydrodesmosterol, 24,25-dihydrolanosterol is consumed under control of DHCR24.
3-Keto-4-methylzymosterol is consumed under control of HSD17B7.
4a-Carboxy-4b-methyl-5a-cholesta-8,24-dien-3b-ol is used to produce 3-Keto-4-methylzymosterol.
Coenzyme A is used to produce acetyl-CoA.
acetoacetyl-CoA is used to produce (3S)-3-hydroxy-3-methylglutaryl-CoA, Coenzyme A, acetyl-CoA.
acetyl-CoA is used to produce (3S)-3-hydroxy-3-methylglutaryl-CoA, Coenzyme A, acetoacetyl-CoA.
water is used to produce (3S)-3-hydroxy-3-methylglutaryl-CoA, Coenzyme A.
squalene is used to produce (S)-2,3-epoxysqualene [PMID 1964954, 10666321].
(S)-2,3-epoxysqualene is used to produce lanosterol [PMID 5918048, 8593458, 14766201, 17925399, 17925400, 18830876 and 1 more].
(3S)-3-hydroxy-3-methylglutaryl-CoA is used to produce Coenzyme A, mevalonic acid.
hexadecanoic acid is used to produce cholesteryl ester, water.
(R)-5-diphosphomevalonic acid is used to produce isopentenyl diphosphate.
prenyl diphosphate is used to produce isopentenyl diphosphate; geranyl diphosphate [PMID 9741684, 10026212, 16684881, 33246356].
cholesterol is used to produce water; cholesteryl ester [PMID 4335615, 4340992, 8049197, 8407899, 9756920, 9829992 and 7 more]; desmosterol [PMID 11111101].
5alpha-cholesta-7,24-dien-3beta-ol is used to produce 5alpha-cholest-7-en-3beta-ol [PMID 7946524, 17984220, 19520779, 19520780]; 7-dehydrodesmosterol [PMID 3997841, 10344195, 12189593, 12812989].
lanosterol is used to produce 4,4-dimethyl-5alpha-cholesta-8,14,24-trien-3beta-ol [PMID 2007571, 3771545, 7946524, 8619637, 10405341, 11111101 and 2 more]; 24,25-dihydrolanosterol [PMID 14404284, 23050906, 24095826]; formic acid.
isopentenyl diphosphate is used to produce 2-trans,6-trans-farnesyl diphosphate, geranyl diphosphate, prenyl diphosphate.
5alpha-cholest-7-en-3beta-ol is used to produce 5alpha-cholesta-7,24-dien-3beta-ol [PMID 7946524]; 5alpha-cholest-8-en-3beta-ol [PMID 4475632, 5810070, 11111101, 12133002]; cholesta-5,7-dien-3beta-ol [PMID 10344195, 12189593, 12812989, 14404284, 26114596].
geranyl diphosphate is used to produce 2-trans,6-trans-farnesyl diphosphate.
2-trans,6-trans-farnesyl diphosphate is used to produce squalene.
(R)-5-phosphomevalonic acid is used to produce (R)-5-diphosphomevalonic acid.
desmosterol is used to produce cholesterol [PMID 6833883, 11111101, 11519011, 17015489, 17984220, 18216769 and 2 more].
cholesta-5,7-dien-3beta-ol is used to produce 5alpha-cholest-7-en-3beta-ol, 7-dehydrodesmosterol, 8-Dehydrocholesterol, calciol; cholesterol [PMID 9465114, 14404284, 15670717, 26114596].
4,4-dimethyl-5alpha-cholesta-8,14,24-trien-3beta-ol is used to produce 14-demethyllanosterol [PMID 7946524, 9878250, 11969204, 12618959, 16784888].
zymosterol is used to produce 5alpha-cholesta-7,24-dien-3beta-ol [PMID 2422166, 10391218, 10391219]; 5alpha-cholest-8-en-3beta-ol [PMID 9291139, 9638657, 11519011, 12162789, 14404284, 17984220 and 3 more].
14-demethyllanosterol is used to produce 4a-Carboxy-4b-methyl-5a-cholesta-8,24-dien-3b-ol [PMID 6299366, 7430141, 14653780]; 4,4-Dimethyl-5a-cholesta-8-en-3b-ol.
4alpha-methylzymosterol is used to produce zymosterol [PMID 11108725].
mevalonic acid is used to produce (R)-5-phosphomevalonic acid.
7-dehydrodesmosterol is used to produce desmosterol [PMID 9465114, 10329655, 11111101]; cholesta-5,7-dien-3beta-ol.
24,25-dihydrolanosterol is used to produce lanosterol.
3-Keto-4-methylzymosterol is used to produce 4alpha-methylzymosterol.
Each of ACAT1, ACAT2 controls production of Coenzyme A, acetoacetyl-CoA, acetyl-CoA.
CYP51A1 controls production of 4,4-dimethyl-5alpha-cholesta-8,14,24-trien-3beta-ol [PMID 2007571, 3771545, 8619637, 11969204, 20149798]; formic acid.
DHCR24 controls production of 4,4-Dimethyl-5a-cholesta-8-en-3b-ol, 5alpha-cholesta-7,24-dien-3beta-ol, 7-dehydrodesmosterol, cholesta-5,7-dien-3beta-ol, desmosterol, lanosterol; cholesterol [PMID 6833883, 11519011, 17015489, 17984220, 18216769, 19520779 and 2 more]; 5alpha-cholest-8-en-3beta-ol [PMID 11519011, 14404284, 17984220, 19520779, 19520780, 26114596]; 5alpha-cholest-7-en-3beta-ol [PMID 3037232, 11519011, 17984220, 19520779, 19520780]; 24,25-dihydrolanosterol [PMID 1577721, 3356951, 3746668, 14404284, 23050906, 24095826].
EBP controls production of cholesterol; 5alpha-cholesta-7,24-dien-3beta-ol [PMID 2422166, 9894009, 10391218, 10391219, 12133002]; 5alpha-cholest-8-en-3beta-ol [PMID 11111101].
FDFT1 controls production of squalene [PMID 1318747, 7864626, 10896663].
Each of FDPS, GGPS1 controls production of geranyl diphosphate [PMID 9741684, 10026212, 16684881, 33246356]; 2-trans,6-trans-farnesyl diphosphate.
HMGCR controls production of Coenzyme A, mevalonic acid.
HMGCS2 controls production of Coenzyme A; (3S)-3-hydroxy-3-methylglutaryl-CoA [PMID 1358203, 7893153, 11479731].
HSD17B7 controls production of 4alpha-methylzymosterol [PMID 12829805].
IDI1 controls production of prenyl diphosphate [PMID 8806705]; isopentenyl diphosphate.
LIPA controls production of cholesteryl ester, water.
LSS controls production of lanosterol [PMID 5918048, 8593458, 14766201, 17925399, 17925400, 18830876 and 1 more].
MSMO1 controls production of 4a-Carboxy-4b-methyl-5a-cholesta-8,24-dien-3b-ol.
MVD controls production of isopentenyl diphosphate.
MVK controls production of (R)-5-phosphomevalonic acid.
NSDHL controls production of 3-Keto-4-methylzymosterol.
PMVK controls production of (R)-5-diphosphomevalonic acid [PMID 6833883, 11111079, 14729858, 16519518, 17015489, 18216769].
SC5D controls production of 5alpha-cholest-7-en-3beta-ol; cholesta-5,7-dien-3beta-ol [PMID 10344195, 10786622, 12189593, 12812989, 14404284, 26114596].
SOAT1 controls production of water; cholesteryl ester [PMID 8049197, 8407899, 9756920, 10438503, 11584272, 15850387 and 2 more].
SQLE controls production of (S)-2,3-epoxysqualene [PMID 10666321].
TM7SF2 controls production of 14-demethyllanosterol [PMID 12618959, 16784888].
Coenzyme A reacts with acetoacetyl-CoA.
acetoacetyl-CoA reacts with acetyl-CoA, water.
acetyl-CoA reacts with water.
hexadecanoic acid reacts with cholesterol.
prenyl diphosphate reacts with isopentenyl diphosphate.
isopentenyl diphosphate reacts with geranyl diphosphate.

Genes (23): ACAT1, ACAT2, CYP51A1, DHCR24, EBP, FDFT1, FDPS, GGPS1, HMGCR, HMGCS2, HSD17B7, IDI1, LIPA, LSS, MSMO1, MVD, MVK, NSDHL, PMVK, SC5D, SOAT1, SQLE, TM7SF2
Small molecules (35): (3S)-3-hydroxy-3-methylglutaryl-CoA; (R)-5-diphosphomevalonic acid; (R)-5-phosphomevalonic acid; (S)-2,3-epoxysqualene; 14-demethyllanosterol; 2-trans,6-trans-farnesyl diphosphate; 24,25-dihydrolanosterol; 3-Keto-4-methylzymosterol; 4,4-Dimethyl-5a-cholesta-8-en-3b-ol; 4,4-dimethyl-5alpha-cholesta-8,14,24-trien-3beta-ol; 4a-Carboxy-4b-methyl-5a-cholesta-8,24-dien-3b-ol; 4alpha-methylzymosterol; 5alpha-cholest-7-en-3beta-ol; 5alpha-cholest-8-en-3beta-ol; 5alpha-cholesta-7,24-dien-3beta-ol; 7-dehydrodesmosterol; 8-Dehydrocholesterol; Coenzyme A; acetoacetyl-CoA; acetyl-CoA; calciol; cholesta-5,7-dien-3beta-ol; cholesterol; cholesteryl ester; desmosterol; formic acid; geranyl diphosphate; hexadecanoic acid; isopentenyl diphosphate; lanosterol; mevalonic acid; prenyl diphosphate; squalene; water; zymosterol

Pathway: Pamidronate Action Pathway